Pathway figure: Placental PPARG Regulates Spatiotemporally Diverse Genes And A Unique Metabolic Network
Paper: Placental PPARγ Regulates Spatiotemporally Diverse Genes And A Unique Metabolic Network. Tali Shalom-Barak, et al. Dev Biol. ;372(1):143-155. PMC3479343, F7
Possible Homo sapiens genes, matched automatically to the figure's text: DCAKD, DGAT1, LDHB, TG
Possible Mus musculus genes, matched automatically to the figure's text: Dcakd, Pcx, Dgat1, Ldhb, Tg

Caption: Multiple PPARγ-regulated nodes link the presumptive lactate substrate and the ultimate triglyceride product in an integrated, putative placental metabolic pathway. PPARγ-regulated genes and their corresponding directional arrows are in bold font. Abbreviations: CoA – Coenzyme A; DAG – Diacylglycerol; FA – Fatty scids; LPL – Lipoprotein Lipase; PEP – Phosphoenolpyruvate Carboxykinase.
